# RNase H2 complex
Organism: Saccharomyces cerevisiae S288C
Complex Portal accession: CPX-1720
Also called: RNase H2 complex; Ribonuclease HII; RNase HII; Ribonuclease H2

Specifically degrades the RNA species of RNA:DNA duplexes and removal of ribonucleotides misincorporated in genomic DNA, thus, preventing genomic instability and the accumulation of aberrant nucleic acid. Participates in DNA replication, possibly by mediating the removal of lagging-strand Okazaki fragment RNA primers during DNA replication.

Gene Ontology: DNA/RNA hybrid binding (GO:0071667); mismatch repair (GO:0006298); RNA-DNA hybrid ribonuclease activity (GO:0004523); ribonuclease H2 complex (GO:0032299)

Components:
- RNH201 (Ribonuclease H2 subunit A, UniProt P53942)
- RNH202 (Ribonuclease H2 subunit B, UniProt Q05635)
- RNH203 (Ribonuclease H2 subunit C, UniProt Q12338)

EC: 3.1.26.4
Evidence: physical interaction evidence used in manual assertion (ECO:0000353); intact:EBI-2435795
References: PMID 19228196